Antigen presentation and pathways of vaccine response
Medical Biofilms. James D. Bryers. Biotechnol Bioeng. ;100(1):1-18. PMC2706312, F9

Antigen presentation and pathways of vaccine response. Plasmid DNA or mRNA is taken up by dendritic cells for intracellular expression of antigen. Antigen can be secreted (not shown) and subsequently taken up by another DCs as an exogenous antigen. Antigen expressed intracellularly by a dendritic cell or taken up through cross-priming is presented by MHC-I to CD8+ T-cells (cytotoxic leukocytes; CTLs). Antigen taken in exogenously or directed by DNA or mRNA trafficking signals are processed by the MHC-II pathway and presented to CD4+ TH cells, which can subsequently secrete: soluble cytokine signals (e.g., IL-12) back to the dendritic cell, proliferative signals (e.g., IL-2 and IFN-γ) to Tc cells, or signals directed toward B-cells (e.g., IL-4) to induce B-cell proliferation and antibody secretion.

Candidate Homo sapiens genes, from OCR of the figure and alias matching: CD8B, CD8A, CD4
